EC 3.4.21.22: coagulation factor IXa (BRENDA) (part 3 of 5)
Reaction: Selective cleavage of Arg-/-Ile bond in factor X to form factor Xa
Ki in Homo sapiens: 0.184 mM for Na+ (mutant enzyme FIXagamma225P, in the presence of 5 mM Ca2+) [Schmidt 2005]; 0.813 mM for Na+ (mutant enzyme FIXagamma225P, in the presence of 200 mM Na+) [Schmidt 2005]; inhibition kinetics [Neuenschwander 2006]; 0.0000025 mM for supersulfated low molecular weight heparin (mutant enzyme R170A, using factor X as substrate, at pH 7.4, 22°C) [Misenheimer 2010]; 0.000003 mM for supersulfated low molecular weight heparin (wild type enzyme, using factor X as substrate, at pH 7.4, 22°C) [Misenheimer 2010]; 0.0000039 mM for supersulfated low molecular weight heparin (mutant enzyme N178A, using factor X as substrate, at pH 7.4, 22°C) [Misenheimer 2010]; 0.0000042 mM for supersulfated low molecular weight heparin (mutant enzyme N129A, using factor X as substrate, at pH 7.4, 22°C) [Misenheimer 2010]; 0.00001 mM for supersulfated low molecular weight heparin (mutant enzyme K132A, using factor X as substrate, at pH 7.4, 22°C) [Misenheimer 2010]; 0.00001 mM for unmodified low molecular weight heparin (mutant enzyme N129A, using factor X as substrate, at pH 7.4, 22°C) [Misenheimer 2010]; 0.000012 mM for unmodified low molecular weight heparin (mutant enzyme R170A, using factor X as substrate, at pH 7.4, 22°C) [Misenheimer 2010]; 0.000012 mM for unmodified low molecular weight heparin (wild type enzyme, using factor X as substrate, at pH 7.4, 22°C) [Misenheimer 2010]; 0.0000141 mM for unmodified low molecular weight heparin (mutant enzyme N178A, using factor X as substrate, at pH 7.4, 22°C) [Misenheimer 2010]; 0.000017 mM for supersulfated low molecular weight heparin (mutant enzyme R165A, using factor X as substrate, at pH 7.4, 22°C) [Misenheimer 2010]; 0.000049 mM for unmodified low molecular weight heparin (mutant enzyme K132A, using factor X as substrate, at pH 7.4, 22°C) [Misenheimer 2010]; 0.000072 mM for supersulfated low molecular weight heparin (mutant enzyme K126A, using factor X as substrate, at pH 7.4, 22°C) [Misenheimer 2010]; 0.00016 mM for unmodified low molecular weight heparin (mutant enzyme R165A, using factor X as substrate, at pH 7.4, 22°C) [Misenheimer 2010]; 0.00017 mM for supersulfated low molecular weight heparin (mutant enzyme R233A, using factor X as substrate, at pH 7.4, 22°C) [Misenheimer 2010]; 0.00032 mM for unmodified low molecular weight heparin (mutant enzyme K126A, using factor X as substrate, at pH 7.4, 22°C) [Misenheimer 2010]; 0.00147 mM for unmodified low molecular weight heparin (mutant enzyme R233A, using factor X as substrate, at pH 7.4, 22°C) [Misenheimer 2010]
Ki in Homo sapiens: 0.000003 mM for (2-carbamimidoylbenzo[b]thiophen-6-yloxy)thiophen-2-ylacetic acid ethyl ester (in 50 mM Tris, 100 mM NaCl, 5 mM CaCl2, 0.5% (w/v) PEG6000 (pH 7.4), at 22°C) [Wang 2010a]; 0.00002 mM for methyl [(2-carbamimidoyl-1-benzothiophen-6-yl)oxy](4-chlorophenyl)acetate (in 50 mM Tris, 100 mM NaCl, 5 mM CaCl2, 0.5% (w/v) PEG6000 (pH 7.4), at 22°C) [Wang 2010a]; 0.000021 mM for [(2-carbamimidoyl-1-benzothiophen-6-yl)oxy](4-fluorophenyl)acetic acid (in 50 mM Tris, 100 mM NaCl, 5 mM CaCl2, 0.5% (w/v) PEG6000 (pH 7.4), at 22°C) [Wang 2010a]; 0.000028 mM for 3-(2-carbamimidoylbenzo[b]thiophen-6-yloxy)-3-(4-chlorophenyl)propionic acid methyl ester (in 50 mM Tris, 100 mM NaCl, 5 mM CaCl2, 0.5% (w/v) PEG6000 (pH 7.4), at 22°C) [Wang 2010a]; 0.000031 mM for 6-(3-chloro-4-fluorobenzyloxy)benzo[b]thiophene-2-carboxamidine (in 50 mM Tris, 100 mM NaCl, 5 mM CaCl2, 0.5% (w/v) PEG6000 (pH 7.4), at 22°C) [Wang 2010a]; 0.000036 mM for 4-(2-carbamimidoylbenzo[b]thiophen-6-yloxy)-4-(4-chlorophenyl) butyric acid methyl ester (in 50 mM Tris, 100 mM NaCl, 5 mM CaCl2, 0.5% (w/v) PEG6000 (pH 7.4), at 22°C) [Wang 2010a]; 0.00004 mM for methyl [(2-carbamimidoyl-1-benzothiophen-6-yl)oxy](4-fluorophenyl)acetate (in 50 mM Tris, 100 mM NaCl, 5 mM CaCl2, 0.5% (w/v) PEG6000 (pH 7.4), at 22°C) [Wang 2010a]; 0.000075 mM for 6-[(4-chloro-3-fluorobenzyl)oxy]-1-benzothiophene-2-carboximidamide (in 50 mM Tris, 100 mM NaCl, 5 mM CaCl2, 0.5% (w/v) PEG6000 (pH 7.4), at 22°C) [Wang 2010a]; 0.00025 mM for 6-[(4-methoxybenzyl)oxy]-1-benzothiophene-2-carboximidamide (in 50 mM Tris, 100 mM NaCl, 5 mM CaCl2, 0.5% (w/v) PEG6000 (pH 7.4), at 22°C) [Wang 2010a]; 0.00035 mM for 6-(pyridin-3-ylmethoxy)-1-benzothiophene-2-carboximidamide (in 50 mM Tris, 100 mM NaCl, 5 mM CaCl2, 0.5% (w/v) PEG6000 (pH 7.4), at 22°C) [Wang 2010a]; 0.00035 mM for 6-(thiophen-2-ylmethoxy)benzo[b]thiophene-2-carboxamidine (in 50 mM Tris, 100 mM NaCl, 5 mM CaCl2, 0.5% (w/v) PEG6000 (pH 7.4), at 22°C) [Wang 2010a]; 0.00045 mM for 6-[(4-chlorobenzyl)oxy]-1-benzothiophene-2-carboximidamide (in 50 mM Tris, 100 mM NaCl, 5 mM CaCl2, 0.5% (w/v) PEG6000 (pH 7.4), at 22°C) [Wang 2010a]; 0.00045 mM for 6-[(3-methoxybenzyl)oxy]-1-benzothiophene-2-carboximidamide (in 50 mM Tris, 100 mM NaCl, 5 mM CaCl2, 0.5% (w/v) PEG6000 (pH 7.4), at 22°C) [Wang 2010a]; 0.00045 mM for 6-[(3,4-difluorobenzyl)oxy]-1-benzothiophene-2-carboximidamide (in 50 mM Tris, 100 mM NaCl, 5 mM CaCl2, 0.5% (w/v) PEG6000 (pH 7.4), at 22°C) [Wang 2010a]
Ki in Homo sapiens: 0.00068 mM for 6-[(3-fluorobenzyl)oxy]-1-benzothiophene-2-carboximidamide (in 50 mM Tris, 100 mM NaCl, 5 mM CaCl2, 0.5% (w/v) PEG6000 (pH 7.4), at 22°C) [Wang 2010a]; 0.0007 mM for 6-[(4-fluorobenzyl)oxy]-1-benzothiophene-2-carboximidamide (in 50 mM Tris, 100 mM NaCl, 5 mM CaCl2, 0.5% (w/v) PEG6000 (pH 7.4), at 22°C) [Wang 2010a]; 0.0008 mM for 6-(3,4-dimethoxyphenyl)-1-benzothiophene-2-carboximidamide (in 50 mM Tris, 100 mM NaCl, 5 mM CaCl2, 0.5% (w/v) PEG6000 (pH 7.4), at 22°C) [Wang 2010a]; 0.0009 mM for 6-[(3-chlorobenzyl)oxy]-1-benzothiophene-2-carboximidamide (in 50 mM Tris, 100 mM NaCl, 5 mM CaCl2, 0.5% (w/v) PEG6000 (pH 7.4), at 22°C) [Wang 2010a]; 0.0009 mM for 6-[(4-methylbenzyl)oxy]-1-benzothiophene-2-carboximidamide (in 50 mM Tris, 100 mM NaCl, 5 mM CaCl2, 0.5% (w/v) PEG6000 (pH 7.4), at 22°C) [Wang 2010a]; 0.00095 mM for 2-amidino-4-iodobenzothiophene (in 50 mM Tris, 100 mM NaCl, 5 mM CaCl2, 0.5% (w/v) PEG6000 (pH 7.4), at 22°C) [Wang 2010a]; 0.0015 mM for 4-(benzyloxy)-1-benzothiophene-2-carboximidamide (in 50 mM Tris, 100 mM NaCl, 5 mM CaCl2, 0.5% (w/v) PEG6000 (pH 7.4), at 22°C) [Wang 2010a]; 0.0016 mM for 4-phenyl-1-benzothiophene-2-sulfinimidamide (in 50 mM Tris, 100 mM NaCl, 5 mM CaCl2, 0.5% (w/v) PEG6000 (pH 7.4), at 22°C) [Wang 2010a]; 0.0019 mM for 5-(benzyloxy)-1-benzothiophene-2-carboximidamide (in 50 mM Tris, 100 mM NaCl, 5 mM CaCl2, 0.5% (w/v) PEG6000 (pH 7.4), at 22°C) [Wang 2010a]; 0.00198 mM for 2-[(2-carbamimidoyl-1-benzothiophen-6-yl)oxy]-2-(4-fluorophenyl)acetamide (in 50 mM Tris, 100 mM NaCl, 5 mM CaCl2, 0.5% (w/v) PEG6000 (pH 7.4), at 22°C) [Wang 2010a]; 0.0038 mM for ethyl [(2-carbamimidoyl-1-benzothiophen-6-yl)oxy]acetate (in 50 mM Tris, 100 mM NaCl, 5 mM CaCl2, 0.5% (w/v) PEG6000 (pH 7.4), at 22°C) [Wang 2010a]; 0.0038 mM for 6-benzyloxybenzo[b]thiophene-2-carboxamidine (in 50 mM Tris, 100 mM NaCl, 5 mM CaCl2, 0.5% (w/v) PEG6000 (pH 7.4), at 22°C) [Wang 2010a]; 0.0059 mM for 5-(3,4-dimethoxyphenyl)benzo[b]thiophene-2-carboxamidine (in 50 mM Tris, 100 mM NaCl, 5 mM CaCl2, 0.5% (w/v) PEG6000 (pH 7.4), at 22°C) [Wang 2010a]; 0.0072 mM for 6-[(2-chlorobenzyl)oxy]-1-benzothiophene-2-carboximidamide (in 50 mM Tris, 100 mM NaCl, 5 mM CaCl2, 0.5% (w/v) PEG6000 (pH 7.4), at 22°C) [Wang 2010a]; 0.008 mM for 5-phenyl-1-benzothiophene-2-carboximidamide (in 50 mM Tris, 100 mM NaCl, 5 mM CaCl2, 0.5% (w/v) PEG6000 (pH 7.4), at 22°C) [Wang 2010a]; 0.0113 mM for methyl 4-[[(2-carbamimidoyl-1-benzothiophen-6-yl)oxy]methyl]benzoate (in 50 mM Tris, 100 mM NaCl, 5 mM CaCl2, 0.5% (w/v) PEG6000 (pH 7.4), at 22°C) [Wang 2010a]
Ki in Homo sapiens: 0.0113 mM for 6-[1-(4-fluorophenyl)ethoxy]-1-benzothiophene-2-carboximidamide (in 50 mM Tris, 100 mM NaCl, 5 mM CaCl2, 0.5% (w/v) PEG6000 (pH 7.4), at 22°C) [Wang 2010a]; 0.0119 mM for ethyl [(2-carbamimidoyl-1-benzothiophen-4-yl)oxy]acetate (in 50 mM Tris, 100 mM NaCl, 5 mM CaCl2, 0.5% (w/v) PEG6000 (pH 7.4), at 22°C) [Wang 2010a]; 0.0216 mM for 6-(2-phenylethoxy)-1-benzothiophene-2-carboximidamide (in 50 mM Tris, 100 mM NaCl, 5 mM CaCl2, 0.5% (w/v) PEG6000 (pH 7.4), at 22°C) [Wang 2010a]; 0.023 mM for 6-[(2-fluorobenzyl)oxy]-1-benzothiophene-2-carboximidamide (in 50 mM Tris, 100 mM NaCl, 5 mM CaCl2, 0.5% (w/v) PEG6000 (pH 7.4), at 22°C) [Wang 2010a]; 0.0242 mM for 6-(3,4-dimethoxyphenyl)-1-benzothiophene-2-carboximidamide (in 50 mM Tris, 100 mM NaCl, 5 mM CaCl2, 0.5% (w/v) PEG6000 (pH 7.4), at 22°C) [Wang 2010a]; 0.0269 mM for 6-[(2-methoxybenzyl)oxy]-1-benzothiophene-2-carboximidamide (in 50 mM Tris, 100 mM NaCl, 5 mM CaCl2, 0.5% (w/v) PEG6000 (pH 7.4), at 22°C) [Wang 2010a]; 0.000002 mM for 2-[(2-carbamimidoyl-1-benzothiophen-4-yl)oxy]-2-phenylethyl (2-[[(2-methylpropyl)amino]methyl]phenyl)carbamate (pH and temperature not specified in the publication) [Wang 2010b]; 0.000003 mM for 2-[(2-carbamimidoyl-1-benzothiophen-4-yl)oxy]-2-phenylethyl [2-[(methylamino)methyl]phenyl]carbamate (pH and temperature not specified in the publication) [Wang 2010b]; 0.000003 mM for 2-[(2-carbamimidoyl-1-benzothiophen-4-yl)oxy]-2-phenylethyl [2-(piperazin-1-ylmethyl)phenyl]carbamate (pH and temperature not specified in the publication) [Wang 2010b]; 0.000003 mM for 2-[(2-carbamimidoyl-1-benzothiophen-4-yl)oxy]-2-phenylethyl [1,3-dimethyl-5-[(propan-2-ylamino)methyl]-1H-pyrazol-4-yl]carbamate (pH and temperature not specified in the publication) [Wang 2010b]; 0.000004 mM for 2-[(2-carbamimidoyl-1-benzothiophen-4-yl)oxy]-2-phenylethyl [4-[2-(dimethylamino)ethoxy]phenyl]carbamate (pH and temperature not specified in the publication) [Wang 2010b]; 0.000004 mM for 2-[(2-carbamimidoyl-1-benzothiophen-4-yl)oxy]-2-phenylethyl [2-(aminomethyl)phenyl]carbamate (pH and temperature not specified in the publication) [Wang 2010b]; 0.0000044 mM for 2-[(2-carbamimidoyl-6-fluoro-1-benzothiophen-4-yl)oxy]-2-phenylethyl [2-(aminomethyl)phenyl]carbamate (pH and temperature not specified in the publication) [Wang 2010b]; 0.000005 mM for 2-[(2-carbamimidoyl-1-benzothiophen-4-yl)oxy]-2-phenylethyl (2-fluorophenyl)carbamate (pH and temperature not specified in the publication) [Wang 2010b]
Ki in Homo sapiens: 0.000005 mM for 2-[(2-carbamimidoyl-1-benzothiophen-4-yl)oxy]-2-phenylethyl (4-methoxyphenyl)carbamate (pH and temperature not specified in the publication) [Wang 2010b]; 0.000005 mM for 2-[(2-carbamimidoyl-1-benzothiophen-4-yl)oxy]-2-phenylethyl [1-methyl-3-[(methylamino)methyl]-1H-pyrazol-5-yl]carbamate (pH and temperature not specified in the publication) [Wang 2010b]; 0.000005 mM for 2-[(2-carbamimidoyl-1-benzothiophen-4-yl)oxy]-2-phenylethyl [5-[(ethylamino)methyl]-1,3-dimethyl-1H-pyrazol-4-yl]carbamate (pH and temperature not specified in the publication) [Wang 2010b]; 0.000007 mM for 2-[(2-carbamimidoyl-1-benzothiophen-4-yl)oxy]-2-phenylethyl (2,4-difluorophenyl)carbamate (pH and temperature not specified in the publication) [Wang 2010b]; 0.000007 mM for 2-[(2-carbamimidoyl-1-benzothiophen-4-yl)oxy]-2-phenylethyl (2,6-difluorophenyl)carbamate (pH and temperature not specified in the publication) [Wang 2010b]; 0.000008 mM for 2-[(2-carbamimidoyl-1-benzothiophen-4-yl)oxy]-2-phenylethyl (4-fluorophenyl)carbamate (pH and temperature not specified in the publication) [Wang 2010b]; 0.000008 mM for 2-[(2-carbamimidoyl-1-benzothiophen-4-yl)oxy]-2-phenylethyl (2-methylphenyl)carbamate (pH and temperature not specified in the publication) [Wang 2010b]; 0.000008 mM for 2-[(2-carbamimidoyl-1-benzothiophen-4-yl)oxy]-2-phenylethyl [2-[(dimethylamino)methyl]phenyl]carbamate (pH and temperature not specified in the publication) [Wang 2010b]; 0.000008 mM for 2-[(2-carbamimidoyl-1-benzothiophen-4-yl)oxy]-2-phenylethyl (3,5-dimethyl-1H-pyrazol-4-yl)carbamate (pH and temperature not specified in the publication) [Wang 2010b]; 0.0000081 mM for 2-[(2-carbamimidoyl-6-fluoro-1-benzothiophen-4-yl)oxy]-2-phenylethyl [2-[(dimethylamino)methyl]phenyl]carbamate (pH and temperature not specified in the publication) [Wang 2010b]; 0.000009 mM for 2-[(2-carbamimidoyl-1-benzothiophen-4-yl)oxy]-2-phenylethyl [3-(methoxymethyl)-1-methyl-1H-pyrazol-5-yl]carbamate (pH and temperature not specified in the publication) [Wang 2010b]; 0.00001 mM for 2-[(2-carbamimidoyl-1-benzothiophen-4-yl)oxy]-2-phenylethyl phenylcarbamate (pH and temperature not specified in the publication) [Wang 2010b]; 0.00001 mM for 2-[(2-carbamimidoyl-1-benzothiophen-4-yl)oxy]-2-phenylethyl [4-[(4-methylpiperazin-1-yl)methyl]phenyl]carbamate (pH and temperature not specified in the publication) [Wang 2010b]; 0.00001 mM for 2-[(2-carbamimidoyl-1-benzothiophen-4-yl)oxy]-2-phenylethyl (1,3-dimethyl-1H-pyrazol-5-yl)carbamate (pH and temperature not specified in the publication) [Wang 2010b]
Ki in Homo sapiens: 0.000011 mM for ethyl [4-[([2-[(2-carbamimidoyl-1-benzothiophen-4-yl)oxy]-2-phenylethoxy]carbonyl)amino]-3,5-dimethyl-1H-pyrazol-1-yl]acetate (pH and temperature not specified in the publication) [Wang 2010b]; 0.000012 mM for 2-[(2-carbamimidoyl-1-benzothiophen-4-yl)oxy]-2-phenylethyl (3,5-dimethyl-1,2-oxazol-4-yl)carbamate (pH and temperature not specified in the publication) [Wang 2010b]; 0.0000155 mM for 2-[(2-carbamimidoyl-6-fluoro-1-benzothiophen-4-yl)oxy]-2-phenylethyl phenylcarbamate (pH and temperature not specified in the publication) [Wang 2010b]; 0.000025 mM for 2-[(2-carbamimidoyl-1-benzothiophen-4-yl)oxy]-2-phenylethyl (3-fluorophenyl)carbamate (pH and temperature not specified in the publication) [Wang 2010b]; 0.00013 mM for 2-[(2-carbamimidoyl-1-benzothiophen-4-yl)oxy]-N-(3-methoxyphenyl)-2-phenylacetamide (pH and temperature not specified in the publication) [Wang 2010b]; 0.00014 mM for 2-[(2-carbamimidoyl-1-benzothiophen-4-yl)oxy]-N-(2-methoxyphenyl)-2-phenylacetamide (pH and temperature not specified in the publication) [Wang 2010b]; 0.00014 mM for 2-[(2-carbamimidoyl-1-benzothiophen-4-yl)oxy]-N-(4-methoxyphenyl)-2-phenylacetamide (pH and temperature not specified in the publication) [Wang 2010b]; 0.00017 mM for 2-[(2-carbamimidoyl-1-benzothiophen-4-yl)oxy]-N,2-diphenylacetamide (pH and temperature not specified in the publication) [Wang 2010b]; 0.00027 mM for 4-[phenyl(3-phenyl[1,2,4]oxadiazol-5-yl)methoxy]benzo[b]thiophene-2-carboxamidine (pH and temperature not specified in the publication) [Wang 2010b]; 0.00029 mM for 2-[(2-carbamimidoyl-1-benzothiophen-4-yl)oxy]-2-phenyl-N-[4-(pyrrolidin-1-ylcarbonyl)phenyl]acetamide (pH and temperature not specified in the publication) [Wang 2010b]; 0.00037 mM for 4-([[(2-carbamimidoyl-1-benzothiophen-4-yl)oxy](phenyl)acetyl]amino)-N,N-dimethylbenzamide (pH and temperature not specified in the publication) [Wang 2010b]; 0.00039 mM for N-benzyl-2-[(2-carbamimidoyl-1-benzothiophen-4-yl)oxy]-2-phenylacetamide (pH and temperature not specified in the publication) [Wang 2010b]; 0.00042 mM for ethyl 1-[4-([[(2-carbamimidoyl-1-benzothiophen-4-yl)oxy](phenyl)acetyl]amino)phenyl]-1H-imidazole-2-carboxylate (pH and temperature not specified in the publication) [Wang 2010b]; 0.0005 mM for (2-carbamimidoylbenzo[b]thiophen-4-yloxy)phenylacetic acid methyl ester (pH and temperature not specified in the publication) [Wang 2010b]; 0.001 mM for 2-[(2-carbamimidoyl-1-benzothiophen-4-yl)oxy]-N-[2-(dimethylamino)ethyl]-2-phenylacetamide (pH and temperature not specified in the publication) [Wang 2010b]
Ki in Homo sapiens: 0.00515 mM for 2-(2-carbamimidoylbenzo[b]thiophen-4-yloxy)propionic acid methyl ester (pH and temperature not specified in the publication) [Wang 2010b]; 0.0084 mM for methyl 3-([[(2-carbamimidoyl-1-benzothiophen-4-yl)oxy](phenyl)acetyl]amino)propanoate (pH and temperature not specified in the publication) [Wang 2010b]; 0.0000006 mM for (7S)-2-methyl-7-phenyl-7-[4-(4H-1,2,4-triazol-4-yl)benzamido]-6,7,8,9-tetrahydropyrido[1,2-a]indole-10-carboxylic acid (pH and temperature not specified in the publication) [Meng 2015]; 0.0000006 mM for (7S)-7-[2-chloro-4-(3-methyl-1H-1,2,4-triazol-1-yl)benzamido]-2-methyl-7-phenyl-6,7,8,9-tetrahydropyrido[1,2-a]indole-10-carboxylic acid (pH and temperature not specified in the publication) [Meng 2015]; 0.0000008 mM for (2E)-3-[(7S)-7-[2-chloro-4-(4H-1,2,4-triazol-4-yl)benzamido]-2-methyl-7-phenyl-6,7,8,9-tetrahydropyrido[1,2-a]indol-10-yl]prop-2-enoic acid (pH and temperature not specified in the publication) [Meng 2015]; 0.0000012 mM for (7S)-7-[2-chloro-4-(4H-1,2,4-triazol-4-yl)benzamido]-2-methyl-7-phenyl-6,7,8,9-tetrahydropyrido[1,2-a]indole-10-carboxamide (pH and temperature not specified in the publication) [Meng 2015]; 0.0000016 mM for N-[(7S)-10-(5-aminopyridin-3-yl)-2-methyl-7-phenyl-6,7,8,9-tetrahydropyrido[1,2-a]indol-7-yl]-2-chloro-4-(4H-1,2,4-triazol-4-yl)benzamide (pH and temperature not specified in the publication) [Meng 2015]; 0.0000018 mM for 2,6-dichloro-N-[(2R)-8-methyl-2-(3-methylphenyl)-1,2,3,4-tetrahydropyrido[1,2-b]indazol-2-yl]-4-(3-methyl-1H-1,2,4-triazol-1-yl)benzamide (pH and temperature not specified in the publication) [Meng 2015]; 0.0000021 mM for 2-chloro-N-[(2R)-8-methyl-2-phenyl-1,2,3,4-tetrahydropyrido[1,2-b]indazol-2-yl]-4-(3-methyl-1H-1,2,4-triazol-1-yl)benzamide (pH and temperature not specified in the publication) [Meng 2015]; 0.0000024 mM for 2-chloro-N-[(7S)-10-[(E)-(hydroxyimino)methyl]-2-methyl-7-phenyl-6,7,8,9-tetrahydropyrido[1,2-a]indol-7-yl]-4-(4H-1,2,4-triazol-4-yl)benzamide (pH and temperature not specified in the publication) [Meng 2015]; 0.0000024 mM for 2-chloro-N-[(7S)-2-methyl-7-phenyl-10-(2H-tetrazol-5-yl)-6,7,8,9-tetrahydropyrido[1,2-a]indol-7-yl]-4-(4H-1,2,4-triazol-4-yl)benzamide (pH and temperature not specified in the publication) [Meng 2015]; 0.0000025 mM for (7S)-2-methyl-7-phenyl-7-[[5-(4H-1,2,4-triazol-4-yl)pyridine-2-carbonyl]amino]-6,7,8,9-tetrahydropyrido[1,2-a]indole-10-carboxylic acid (pH and temperature not specified in the publication) [Meng 2015]
Ki in Homo sapiens: 0.0000026 mM for 2-chloro-N-[(7S)-2-methyl-7-phenyl-10-(2,2,2-trifluoro-1-hydroxyethyl)-6,7,8,9-tetrahydropyrido[1,2-a]indol-7-yl]-4-(4H-1,2,4-triazol-4-yl)benzamide (pH and temperature not specified in the publication) [Meng 2015]; 0.0000027 mM for 3-[(7R)-7-[2-chloro-4-(3-methyl-1H-1,2,4-triazol-1-yl)benzamido]-2-methyl-7-phenyl-4a,6,7,8,9,10a-hexahydropyrido[1,2-a]indol-10-yl]propanoic acid (pH and temperature not specified in the publication) [Meng 2015]; 0.0000029 mM for 2-chloro-N-[(7S)-10-[(E)-(hydroxyimino)methyl]-2-methyl-7-phenyl-6,7,8,9-tetrahydropyrido[1,2-a]indol-7-yl]-4-(4H-1,2,4-triazol-4-yl)benzamide (pH and temperature not specified in the publication) [Meng 2015]; 0.000003 mM for 2-chloro-N-[(2R)-2-(3-methoxyphenyl)-8-methyl-1,2,3,4-tetrahydropyrido[1,2-b]indazol-2-yl]-4-(3-methyl-1H-1,2,4-triazol-1-yl)benzamide (pH and temperature not specified in the publication) [Meng 2015]; 0.0000031 mM for 2,6-dichloro-N-[(2R)-2-(3-fluorophenyl)-8-methyl-1,2,3,4-tetrahydropyrido[1,2-b]indazol-2-yl]-4-(3-methyl-1H-1,2,4-triazol-1-yl)benzamide (pH and temperature not specified in the publication) [Meng 2015]; 0.0000042 mM for 2,6-dichloro-N-[(2R)-2-(4-fluorophenyl)-8-methyl-1,2,3,4-tetrahydropyrido[1,2-b]indazol-2-yl]-4-(3-methyl-1H-1,2,4-triazol-1-yl)benzamide (pH and temperature not specified in the publication) [Meng 2015]; 0.0000045 mM for 2,6-dichloro-4-(3-methyl-1H-1,2,4-triazol-1-yl)-N-[(2R)-8-methyl-2-[3-(trifluoromethyl)phenyl]-1,2,3,4-tetrahydropyrido[1,2-b]indazol-2-yl]benzamide (pH and temperature not specified in the publication) [Meng 2015]; 0.000005 mM for 2,6-dichloro-N-[(2R)-8-methyl-2-[1-(propan-2-yl)-1H-1,2,3-triazol-4-yl]-1,2,3,4-tetrahydropyrido[1,2-b]indazol-2-yl]-4-(3-methyl-1H-1,2,4-triazol-1-yl)benzamide (pH and temperature not specified in the publication) [Meng 2015]; 0.0000051 mM for 2-chloro-N-[(7S)-10-cyclopropyl-2-methyl-7-phenyl-6,7,8,9-tetrahydropyrido[1,2-a]indol-7-yl]-4-(4H-1,2,4-triazol-4-yl)benzamide (pH and temperature not specified in the publication) [Meng 2015]; 0.0000055 mM for 2-chloro-N-[(7S)-2-methyl-7-phenyl-10-(2,2,2-trifluoro-1-hydroxyethyl)-6,7,8,9-tetrahydropyrido[1,2-a]indol-7-yl]-4-(4H-1,2,4-triazol-4-yl)benzamide (pH and temperature not specified in the publication) [Meng 2015]; 0.0000059 mM for 2-chloro-N-[(2R)-8-methyl-2-phenyl-1,2,3,4-tetrahydropyrido[1,2-b]indazol-2-yl]-4-(3-methyl-1H-1,2,4-triazol-1-yl)benzamide (pH and temperature not specified in the publication) [Meng 2015]
Ki in Homo sapiens: 0.0000063 mM for 1-(3-chloro-4-[[(2R)-2,8-dimethyl-1,2,3,4-tetrahydropyrido[1,2-b]indazol-2-yl]carbamoyl]phenyl)-1H-benzimidazole-5-carboxylic acid (pH and temperature not specified in the publication) [Meng 2015]; 0.0000066 mM for 2,6-dichloro-N-[(2R)-2-(3-fluorophenyl)-8-methyl-1,2,3,4-tetrahydropyrido[1,2-b]indazol-2-yl]-4-(3-methyl-1H-1,2,4-triazol-1-yl)benzamide (pH and temperature not specified in the publication) [Meng 2015]; 0.0000069 mM for 2-chloro-N-[(2R)-8-methyl-2-phenyl-1,2,3,4-tetrahydropyrido[1,2-b]indazol-2-yl]-4-(3-methyl-1H-1,2,4-triazol-1-yl)benzamide (pH and temperature not specified in the publication) [Meng 2015]; 0.000008 mM for 2-chloro-N-[(7S)-10-cyclopropyl-2-methyl-7-phenyl-6,7,8,9-tetrahydropyrido[1,2-a]indol-7-yl]-4-(4H-1,2,4-triazol-4-yl)benzamide (pH and temperature not specified in the publication) [Meng 2015]; 0.0000084 mM for 2-chloro-N-[(7S)-10-cyclopropyl-2-methyl-7-phenyl-6,7,8,9-tetrahydropyrido[1,2-a]indol-7-yl]-4-(4H-1,2,4-triazol-4-yl)benzamide (pH and temperature not specified in the publication) [Meng 2015]; 0.0000086 mM for (7S)-7-[2-chloro-4-(1H-tetrazol-1-yl)benzamido]-2-methyl-7-phenyl-6,7,8,9-tetrahydropyrido[1,2-a]indole-10-carboxylic acid (pH and temperature not specified in the publication) [Meng 2015]; 0.0000102 mM for 2,6-dichloro-N-[(2R)-10-hydroxy-2,7-dimethyl-1,2,3,4-tetrahydropyrido[1,2-b]indazol-2-yl]-4-(3-methyl-1H-1,2,4-triazol-1-yl)benzamide (pH and temperature not specified in the publication) [Meng 2015]; 0.0000102 mM for 2,6-dichloro-N-[(2R)-2,8-dimethyl-1,2,3,4-tetrahydropyrido[1,2-b]indazol-2-yl]-4-(3-methyl-1H-1,2,4-triazol-1-yl)benzamide (pH and temperature not specified in the publication) [Meng 2015]; 0.0000105 mM for 1-(3-chloro-4-[[(2R)-2,8-dimethyl-1,2,3,4-tetrahydropyrido[1,2-b]indazol-2-yl]carbamoyl]phenyl)-1H-benzimidazole-5-carboxylic acid (pH and temperature not specified in the publication) [Meng 2015]; 0.0000105 mM for 2,6-dichloro-N-[(2R)-2-(3,4-difluorophenyl)-8-methyl-1,2,3,4-tetrahydropyrido[1,2-b]indazol-2-yl]-4-(3-methyl-1H-1,2,4-triazol-1-yl)benzamide (pH and temperature not specified in the publication) [Meng 2015]; 0.0000117 mM for 2,6-dichloro-N-[(3R)-3,7-dimethyl-2,3,4,9-tetrahydro-1H-carbazol-3-yl]-4-(3-methyl-1H-1,2,4-triazol-1-yl)benzamide (pH and temperature not specified in the publication) [Meng 2015]; 0.0000121 mM for 2,6-dichloro-N-[(2R)-10-hydroxy-2,7-dimethyl-1,2,3,4-tetrahydropyrido[1,2-b]indazol-2-yl]-4-(3-methyl-1H-1,2,4-triazol-1-yl)benzamide (pH and temperature not specified in the publication) [Meng 2015]
Ki in Homo sapiens: 0.0000125 mM for 2,6-dichloro-N-((R)-2-((S)-1-hydroxyethyl)-8-methyl-1,2,3,4-tetrahydropyrido[1,2-b]indazol-2-yl)-4-(3-methyl-1H-1,2,4-triazol-1-yl)benzamide (pH and temperature not specified in the publication) [Meng 2015]; 0.0000138 mM for 3-[(7R)-7-[2-chloro-4-(3-methyl-1H-1,2,4-triazol-1-yl)benzamido]-2-methyl-7-phenyl-4a,6,7,8,9,10a-hexahydropyrido[1,2-a]indol-10-yl]propanoic acid (pH and temperature not specified in the publication) [Meng 2015]; 0.0000348 mM for 1-(3-chloro-4-[[(2R)-2,8-dimethyl-1,2,3,4-tetrahydropyrido[1,2-b]indazol-2-yl]carbamoyl]phenyl)-1H-benzimidazole-5-carboxylic acid (pH and temperature not specified in the publication) [Meng 2015]; 0.0002676 mM for 2,6-dichloro-N-[(3R)-3,7-dimethyl-2,3,4,9-tetrahydro-1H-carbazol-3-yl]-4-(3-methyl-1H-1,2,4-triazol-1-yl)benzamide (pH and temperature not specified in the publication) [Meng 2015]; 2 mM for 4-cyano-2-fluoro-N-(10-hydroxy-2,7-dimethyl-1,2,3,4-tetrahydropyrido[1,2-b]indazol-2-yl)benzamide (pH and temperature not specified in the publication) [Meng 2015]; 9 mM for N-[2-(5,6-dimethyl-1H-benzimidazol-2-yl)ethyl]-4-(4H-1,2,4-triazol-4-yl)benzamide (pH and temperature not specified in the publication) [Meng 2015]
IC50 in Homo sapiens: 0.000013 mM for N-[(3R)-1-(3-amino-4-chloro[1,2]oxazolo[5,4-c]pyridin-7-yl)pyrrolidin-3-yl]-2-chloro-4-(1H-imidazo[4,5-b]pyridin-1-yl)benzamide (at pH 8.0 and 25°C) [Sakurada 2017]; 0.000013 mM for N-[(3R)-1-(3-amino-4-chloro[1,2]oxazolo[5,4-c]pyridin-7-yl)pyrrolidin-3-yl]-2-chloro-4-[4-(2-hydroxyethyl)-1H-imidazol-1-yl]benzamide (at pH 8.0 and 25°C) [Sakurada 2017]; 0.000015 mM for N-[(3R)-1-(3-amino-4-chloro[1,2]oxazolo[5,4-c]pyridin-7-yl)pyrrolidin-3-yl]-2-chloro-4-(1-methyl-5-oxo-1,5-dihydro-4H-1,2,4-triazol-4-yl)benzamide (at pH 8.0 and 25°C) [Sakurada 2017]; 0.000018 mM for N-[(3R)-1-(3-amino-4-chloro[1,2]oxazolo[5,4-c]pyridin-7-yl)pyrrolidin-3-yl]-2-chloro-4-(1-methyl-6-oxo-1,6-dihydropyridin-3-yl)benzamide (at pH 8.0 and 25°C) [Sakurada 2017]; 0.000018 mM for N-[1-(3-amino-5-methyl-1,2-benzoxazol-7-yl)pyrrolidin-3-yl]-2-chloro-4-(4H-1,2,4-triazol-4-yl)benzamide (at pH 8.0 and 25°C) [Sakurada 2017]; 0.000026 mM for N-[(3R)-1-(3-amino-4-chloro[1,2]oxazolo[5,4-c]pyridin-7-yl)pyrrolidin-3-yl]-2-chloro-4-(pyrimidin-5-yl)benzamide (at pH 8.0 and 25°C) [Sakurada 2017]; 0.000031 mM for N-[(3R)-1-(3-amino-4-chloro[1,2]oxazolo[5,4-c]pyridin-7-yl)pyrrolidin-3-yl]-2-chloro-4-(4H-1,2,4-triazol-4-yl)benzamide (at pH 8.0 and 25°C) [Sakurada 2017]; 0.000032 mM for N-[(3R)-1-(3-amino-4-chloro-1,2-benzoxazol-7-yl)pyrrolidin-3-yl]-2-chloro-4-(4H-1,2,4-triazol-4-yl)benzamide (at pH 8.0 and 25°C) [Sakurada 2017]; 0.000032 mM for N-[(3R)-1-(3-amino-4-chloro[1,2]oxazolo[5,4-c]pyridin-7-yl)pyrrolidin-3-yl]-4-(1H-benzimidazol-1-yl)-2-chlorobenzamide (at pH 8.0 and 25°C) [Sakurada 2017]; 0.000033 mM for N-[(3R)-1-(3-amino-4-chloro[1,2]oxazolo[5,4-c]pyridin-7-yl)pyrrolidin-3-yl]-2-chloro-4-(3-methyl-1H-1,2,4-triazol-1-yl)benzamide (at pH 8.0 and 25°C) [Sakurada 2017]; 0.000036 mM for N-[(3R)-1-(3-amino-4-chloro[1,2]oxazolo[5,4-c]pyridin-7-yl)pyrrolidin-3-yl]-2-chloro-4-(1-methyl-2-oxo-1,2-dihydropyrimidin-5-yl)benzamide (at pH 8.0 and 25°C) [Sakurada 2017]; 0.000041 mM for N-[(3R)-1-(3-amino-5-methyl[1,2]oxazolo[5,4-c]pyridin-7-yl)pyrrolidin-3-yl]-2-chloro-4-(4H-1,2,4-triazol-4-yl)benzamide (at pH 8.0 and 25°C) [Sakurada 2017]; 0.000045 mM for N-[(3R)-1-(3-amino-4-chloro[1,2]oxazolo[5,4-c]pyridin-7-yl)pyrrolidin-3-yl]-2-chloro-4-[3-(difluoromethyl)-4H-1,2,4-triazol-4-yl]benzamide (at pH 8.0 and 25°C) [Sakurada 2017]; 0.000047 mM for N-[(3R)-1-(3-amino-4,5-dichloro-1,2-benzoxazol-7-yl)pyrrolidin-3-yl]-2-chloro-4-(4H-1,2,4-triazol-4-yl)benzamide (at pH 8.0 and 25°C) [Sakurada 2017]
IC50 in Homo sapiens: 0.00005 mM for N-[1-(3-amino-5-methyl-1,2-benzoxazol-7-yl)pyrrolidin-3-yl]-2-chloro-4-(4H-1,2,4-triazol-4-yl)benzamide (at pH 8.0 and 25°C) [Sakurada 2017]; 0.000062 mM for N-[1-(3-amino-5-methyl-1,2-benzoxazol-7-yl)pyrrolidin-3-yl]-2-chloro-4-(4H-1,2,4-triazol-4-yl)benzamide (at pH 8.0 and 25°C) [Sakurada 2017]; 0.000089 mM for N-[1-(3-amino[1,2]oxazolo[5,4-c]pyridin-7-yl)pyrrolidin-3-yl]-2-chloro-4-(4H-1,2,4-triazol-4-yl)benzamide (at pH 8.0 and 25°C) [Sakurada 2017]; 0.000098 mM for N-[1-(3-amino-1,2-benzoxazol-7-yl)pyrrolidin-3-yl]-2-chloro-4-(4H-1,2,4-triazol-4-yl)benzamide (at pH 8.0 and 25°C) [Sakurada 2017]; 0.000172 mM for N-[(3R)-1-(3-amino-4-fluoro-1,2-benzoxazol-7-yl)pyrrolidin-3-yl]-2-chloro-4-(4H-1,2,4-triazol-4-yl)benzamide (at pH 8.0 and 25°C) [Sakurada 2017]; 0.0022 mM for 2-chloro-N-[3-methyl-1-(4-methyl-2-nitrophenyl)pyrrolidin-3-yl]-4-(4H-1,2,4-triazol-4-yl)benzamide (at pH 8.0 and 25°C) [Sakurada 2017]; 0.003 mM for N-[(3R)-1-(3-amino-4-chloro[1,2]oxazolo[5,4-c]pyridin-7-yl)pyrrolidin-3-yl]-2-chloro-4-(pyrimidin-2-yl)benzamide (IC50 above 0.003 mM, at pH 8.0 and 25°C) [Sakurada 2017]
KM in Homo sapiens: 1.43 mM for methylsulfonyl-D-cyclohexylglycyl-Gly-Arg-p-nitroanilide (rFIXa, at pH 7.4, in the presence of 33% v/v ethylene glycol) [Sturzebecher 1997]; 3.62 mM for methoxycarbonyl-D-Nle-Gly-Arg-p-nitroanilide (rFIXa, at pH 7.4, in the presence of 33% v/v ethylene glycol) [Sturzebecher 1997]; 5.99 mM for methylsulfonyl-D-hexahydrotyrosyl-Gly-Arg-p-nitroanilide (rFIXa, at pH 7.4, in the presence of 33% v/v ethylene glycol) [Sturzebecher 1997]; 0.00008 mM for Factor X (variant protein factor IXaAL) [Ahmed 1990]; 0.0001 mM for Factor X [Ahmed 1990]; 0.00018 mM for Factor X (variant protein factor IXaCH) [Ahmed 1990]; 0.00013 mM for Factor X (25°C, pH 7.4, in the presence of GIGAVLKVLTTGLPALISSWIKRKRQQ) [Blostein 2000]; 0.00017 mM for Factor X (25°C, pH 7.4, in the presence of TRYLRIHPQSWVHQIALRMEV) [Blostein 2000]; 0.095 mM for Factor X (25°C, pH 7.4) [Blostein 2000]; 0.000037 mM for Factor X (25°C, pH 7.4, in the presence of phospholipid vesicle containing 79% phosphatidylcholine, 1% phosphatidylserine and 20% phosphatidylethanolamine) [Falls 2000]; 0.38 mM for Factor X (25°C, pH 7.4, in the presence of phospholipid vesicle containing 79% phosphatidylcholine, 1% phosphatidylserine and 20% phosphatidylethanolamine) [Falls 2000]; 0.00063 mM for Factor X (in the presence of 0.1 mM phospholipid and 5 mM Ca2+) [Bajaj 2001]; 0.000016 mM for Factor X (37°C, pH 7.4, G94R mutant) [Wilkinson 2002]; 0.000054 mM for Factor X (37°C, pH 7.4) [Wilkinson 2002]; 0.000071 mM for Factor X (37°C, pH 7.4, R94D mutant) [Wilkinson 2002]; 2.3 mM for CH3SO2-D-Leu-Gly-L-Arg-p-nitroanilide [Yang 2003]; 0.0045 mM for Factor X (in the presence of recombinant tissue factor protein and vesicles composed of 75% (w/w) L-alpha-phosphatidylcholine and 25% (w/w) L-alpha-phosphatidylserine) [Lu 2004]; 0.00014 mM for Factor X [Butenas 2004]; 0.0000068 mM for Factor X (mutant enzyme rFIXa90A, 5 units/ml FVIIIa and SFLLRN-activated platelets supplemented with bovine serum albumine (2 mg/ml) and 5 mM CaCl2, at 37 °C) [Yang 2004]; 0.0000089 mM for Factor X (mutant enzyme rFIXa107A, 5 units/ml FVIIIa and SFLLRN-activated platelets supplemented with bovine serum albumine (2 mg/ml) and 5 mM CaCl2, at 37 °C) [Yang 2004]; 0.0000181 mM for Factor X (mutant enzyme rFIXa90A, 5 units/ml FVIIIa and extruded phosphatidylcholine-phosphatidylserine phospholipid vesicles supplemented with bovine serum albumine (2 mg/ml) and 5 mM CaCl2, at 37 °C) [Yang 2004]; 0.00002 mM for Factor X (mutant enzyme rFIXa104A, 5 units/ml FVIIIa and SFLLRN-activated platelets supplemented with bovine serum albumine (2 mg/ml) and 5 mM CaCl2, at 37 °C) [Yang 2004]
KM in Homo sapiens: 0.0000224 mM for Factor X (mutant enzyme rFIXa94A, 5 units/ml FVIIIa and SFLLRN-activated platelets supplemented with bovine serum albumine (2 mg/ml) and 5 mM CaCl2, at 37 °C) [Yang 2004]; 0.0000251 mM for Factor X (mutant enzyme rFIXa105A, 5 units/ml FVIIIa and SFLLRN-activated platelets supplemented with bovine serum albumine (2 mg/ml) and 5 mM CaCl2, at 37 °C) [Yang 2004]; 0.0000295 mM for Factor X (mutant enzyme rFIXa91A, 5 units/ml FVIIIa and SFLLRN-activated platelets supplemented with bovine serum albumine (2 mg/ml) and 5 mM CaCl2, at 37 °C) [Yang 2004]; 0.000034 mM for Factor X (mutant enzyme rFIXa107A, 5 units/ml FVIIIa and extruded phosphatidylcholine-phosphatidylserine phospholipid vesicles supplemented with bovine serum albumine (2 mg/ml) and 5 mM CaCl2, at 37 °C) [Yang 2004]; 0.0000396 mM for Factor X (plasma-derived FIXa, 5 units/ml FVIIIa and extruded phosphatidylcholine-phosphatidylserine phospholipid vesicles supplemented with bovine serum albumine (2 mg/ml) and 5 mM CaCl2, at 37 °C) [Yang 2004]; 0.0000428 mM for Factor X (plasma-derived FIXa, 5 units/ml FVIIIa and SFLLRN-activated platelets supplemented with bovine serum albumine (2 mg/ml) and 5 mM CaCl2, at 37 °C) [Yang 2004]; 0.0000629 mM for Factor X (mutant enzyme rFIXa91A, 5 units/ml FVIIIa and extruded phosphatidylcholine-phosphatidylserine phospholipid vesicles supplemented with bovine serum albumine (2 mg/ml) and 5 mM CaCl2, at 37 °C) [Yang 2004]; 0.000064 mM for Factor X (mutant enzyme rFIXa94A, 5 units/ml FVIIIa and extruded phosphatidylcholine-phosphatidylserine phospholipid vesicles supplemented with bovine serum albumine (2 mg/ml) and 5 mM CaCl2, at 37 °C) [Yang 2004]; 0.0000787 mM for Factor X (mutant enzyme rFIXa104A, 5 units/ml FVIIIa and extruded phosphatidylcholine-phosphatidylserine phospholipid vesicles supplemented with bovine serum albumine (2 mg/ml) and 5 mM CaCl2, at 37 °C) [Yang 2004]; 0.0000869 mM for Factor X (mutant enzyme rFIXa105A, 5 units/ml FVIIIa and extruded phosphatidylcholine-phosphatidylserine phospholipid vesicles supplemented with bovine serum albumine (2 mg/ml) and 5 mM CaCl2, at 37 °C) [Yang 2004]; 0.0001542 mM for Factor X (mutant enzyme rFIXa89A, 5 units/ml FVIIIa and SFLLRN-activated platelets supplemented with bovine serum albumine (2 mg/ml) and 5 mM CaCl2, at 37 °C) [Yang 2004]; 0.5 mM for 4-methylsulfonyl-D-Leu-Gly-Arg-p-nitroanilide (wild type enzyme FIXa, in presence of 200 mM Na+) [Schmidt 2005]; 1.9 mM for 4-methylsulfonyl-D-Leu-Gly-Arg-p-nitroanilide (wild type enzyme FIXa) [Schmidt 2005]

References:
[Sturzebecher 1997] Sturzebecher, J.; Kopetzki, E.; Bode, W.; Hopfner, K.P. Dramatic enhancement of the catalytic activity of coagulation factor IXa by alcohols (1997), FEBS Lett., 412, 295-300.
[Ahmed 1990] Ahmed, S.S.; Rawala-Sheikh, R.; Monroe, D.M.; Roberts, H.R.; Walsh, P.N. Comparative platelet binding and kinetic studies with normal and variant factor IXa molecules (1990), J. Biol. Chem., 265, 20907-20911.
[Blostein 2000] Blostein, M.D.; Rigby, A.C.; Furie, B.C.; Furie, B.; Gilbert, G.E. Amphipathic helices support function of blood coagulation factor IXa (2000), Biochemistry, 39, 12000-12006.
[Falls 2000] Falls, L.A.; Furie, B.; Furie, B.C. Role of phosphatidylethanolamine in assembly and function of the factor IXa-factor VIIIa complex on membrane surfaces (2000), Biochemistry, 39, 13216-13222.
[Bajaj 2001] Bajaj, S.P.; Schmidt, A.E.; Mathur, A.; Padmanabhan, K.; Zhong, D.; Mastri, M.; Fay, P.J. Factor IXa:factor VIIIa interaction. helix 330-338 of factor ixa interacts with residues 558-565 and spatially adjacent regions of the a2 subunit of factor VIIIa (2001), J. Biol. Chem., 276, 16302-16309.
[Wilkinson 2002] Wilkinson, F.H.; London, F.S.; Walsh, P.N. Residues 88-109 of factor IXa are important for assembly of the factor X activating complex (2002), J. Biol. Chem., 277, 5725-5733.
[Yang 2003] Yang, L.; Manithody, C.; Olson, S.T.; Rezaie, A.R. Contribution of basic residues of the autolysis loop to the substrate and inhibitor specificity of factor IXa (2003), J. Biol. Chem., 278, 25032-25038.
[Lu 2004] Lu, G.; Broze, G.J.; Krishnaswamy, S. Formation of factors IXa and Xa by the extrinsic pathway: differential regulation by tissue factor pathway inhibitor and antithrombin III (2004), J. Biol. Chem., 279, 17241-17249.
[Butenas 2004] Butenas, S.; Orfeo, T.; Gissel, M.T.; Brummel, K.E.; Mann, K.G. The significance of circulating factor IXa in blood (2004), J. Biol. Chem., 279, 22875-22882.
[Yang 2004] Yang, X.; Chang, Y.J.; Lin, S.W.; Walsh, P.N. Identification of residues Asn89, Ile90, and Val107 of the factor IXa second epidermal growth factor domain that are essential for the assembly of the factor X-activating complex on activated platelets (2004), J. Biol. Chem., 279, 46400-46405.
[Schmidt 2005] Schmidt, A.E.; Stewart, J.E.; Mathur, A.; Krishnaswamy, S.; Bajaj, S.P. Na+ site in blood coagulation factor IXa: effect on catalysis and factor VIIIa binding (2005), J. Mol. Biol., 350, 78-91.
[Neuenschwander 2006] Neuenschwander, P.F.; Williamson, S.R.; Nalian, A.; Baker-Deadmond, K.J. Heparin modulates the 99-loop of factor IXa: effects on reactivity with isolated Kunitz-type inhibitor domains (2006), J. Biol. Chem., 281, 23066-23074.
[Misenheimer 2010] Misenheimer, T.M.; Sheehan, J.P. The regulation of factor IXa by supersulfated low molecular weight heparin (2010), Biochemistry, 49, 9997-10005.
[Wang 2010a] Wang, S.; Beck, R.; Blench, T.; Burd, A.; Buxton, S.; Malic, M.; Ayele, T.; Shaikh, S.; Chahwala, S.; Chander, C.; Holland, R.; Merette, S.; Zhao, L.; Blackney, M.; Watts, A. Studies of benzothiophene template as potent factor IXa (FIXa) inhibitors in thrombosis (2010), J. Med. Chem., 53, 1465-1472.
[Wang 2010b] Wang, S.; Beck, R.; Burd, A.; Blench, T.; Marlin, F.; Ayele, T.; Buxton, S.; Dagostin, C.; Malic, M.; Joshi, R.; Barry, J.; Sajad, M.; Cheung, C.; Shaikh, S.; Chahwala, S.; Chander, C.; Baumgartner, C.; Holthoff, H.P.; Murray, E.; Blackney, M.; Giddings, A. Structure based drug design: development of potent and selective factor IXa (FIXa) inhibitors (2010), J. Med. Chem., 53, 1473-1482.
[Meng 2015] Meng, D.; Andre, P.; Bateman, T.J.; Berger, R.; Chen, Y.H.; Desai, K.; Dewnani, S.; Ellsworth, K.; Feng, D.; Geissler, W.M.; Guo, L.; Hruza, A.; Jian, T.; Li, H.; Metzger, J.; Parker, D.L.; Reichert, P.; Sherer, E.C.; Smith, C.J.; Sonatore, L.M.; Tschirret-Guth, R.; Wu, J.; Xu, J.; Zhang, T.; Campeau, L.C.; Orr, Development of a novel tricyclic class of potent and selective FIXa inhibitors (2015), Bioorg. Med. Chem. Lett., 25, 5437-5443 .
[Sakurada 2017] Sakurada, I.; Endo, T.; Hikita, K.; Hirabayashi, T.; Hosaka, Y.; Kato, Y.; Maeda, Y.; Matsumoto, S.; Mizuno, T.; Nagasue, H.; Nishimura, T.; Shimada, S.; Shinozaki, M.; Taguchi, K.; Takeuchi, K.; Yokoyama, T.; Hruza, A.; Reichert, P.; Zhang, T.; Wood, H.B.; Nakao, K.; Furusako, S. Discovery of novel aminobenzisoxazole derivatives as orally available factor IXa inhibitors (2017), Bioorg. Med. Chem. Lett., 27, 2622-2628 .